MNXR140582: reaction in the MetaNetX namespace

Reaction: diphosphate + pretenellin A + 2 H(+) + AMP + a soluble [acyl-carrier protein] = a 6,8-dimethyl-3-oxo-4,6-decadienoyl-[acp] + ATP + L-tyrosine
Mass and charge balanced.
EC numbers: 6.3.2

The same reaction in each source database:
- MetaCyc RXN-15883: a 6,8-dimethyl-3-oxo-4,6-decadienoyl-[acp] + L-tyrosine + ATP => pretenellin A + a soluble [acyl-carrier protein] + 2 H+ + AMP + diphosphate
